# PreQ1 regulon

Organism: Staphylococcus haemolyticus JCSC1435
Source: RegPrecise 3
Regulator type: RNA regulatory element
Size: 4 genes in 2 operons
Method: comparative genomics reconstruction; positions are relative to the first gene's start codon

Regulated operons:
Operon ypdP
  Element: TGTTTTTGCGGTTTC... at -51 (score 17.8)
  ypdP (SH1474): Substrate-specific component YpdP (COG1738) of predicted queuosine-regulated ECF transporter
Operon queC-queD-queE
  Element: CAAAAGAGGTTCCTA... at -207 (score 39.6)
  queC (SH2186): Queuosine Biosynthesis QueC ATPase
  queD (SH2187): Queuosine biosynthesis QueD, PTPS-I
  queE (SH2188): 7-cyano-7-deazaguanosine (preQ0) biosynthesis protein QueE

Biological process: Queuosine biosynthesis
Effector: Pre-queuosine1
Regulator family: RF00522
Regulog: PreQ1 - Staphylococcaceae
